Reaction: H2O + [Myelin basic protein]-serine/threonine phosphate <-> Phosphate + [Myelin basic protein]-serine/threonine (SABIO-RK)

Listeria monocytogenes: phosphoprotein phosphatase (EC 3.1.3.16).
  [Myelin basic protein]-serine/threonine phosphate + H2O => Phosphate + [Myelin basic protein]-serine/threonine; rate law Michaelis-Menten; recombinant; pH 7.5, 30 °C; Km([Myelin basic protein]-serine/threonine phosphate) 3.77e-06 M, concentration(Mn2+) 0.001 M, Vmax 2.008e-06 mol s^-1 g^-1, concentration([Myelin basic protein]-serine/threonine phosphate) 8e-07 to 1.6e-05 M